EC 1.8.2.7: thiocyanate desulfurase

Other names: thiocyanate dehydrogenase
Class: Oxidoreductases (EC 1.-.-.-) > Acting on a sulfur group of donors (EC 1.8.-.-) > With a cytochrome as acceptor (EC 1.8.2.-)
Reaction catalysed:
- thiocyanate + 2 Fe(III)-[cytochrome c] + H2O = cyanate + sulfur + 2 Fe(II)-[cytochrome c] + 2 H(+)
Rhea reactions: thiocyanate + 2 Fe(III)-[cytochrome c] + H2O = cyanate + sulfur + 2 Fe(II)-[cytochrome c] + 2 H(+) (RHEA:63880)
Comments:
- The enzyme, characterized from the haloalkaliphilic sulfur-oxidizing bacterium Thioalkalivibrio paradoxus, contains three copper ions in its active site.
- It catalyzes the direct conversion of thiocyanate into cyanate and elemental sulfur without involvement of molecular oxygen.
